NAD Metabolism in an organism that the file does not name
Subsystem of Published model iPP668, a genome-scale metabolic model of an organism that the file does not name. It holds 3 reactions.
The model file names no subsystems; reactions are grouped by the subsystem or pathway that their identifiers have in BiGG, VMH, KEGG or MetaCyc, so a group may be only a fragment of its pathway.

1. Nicotinamide nucleotide adenylyltransferase  mitochondrial, EC 2.7.7.1, 2.7.7.18
   atp + h + nmn -> nad + ppi  (mitochondria)

2. Nicotinate nucleotide adenylyltransferase  mitochondrial, EC 2.7.7.1, 2.7.7.18
   atp + h + nicrnt -> dnad + ppi  (mitochondria)

3. Nicotinamide N methyltransferase, EC 2.1.1.1
   amet + ncam -> 1mncam + ahcys  (cytoplasm)